MNXR194346: (+)-pinoresinol hydroxylase

Reaction: 2 oxidized [azurin] + (+)-pinoresinol + H2O = 2 reduced [azurin] + (+)-6-hydroxypinoresinol
Not balanced or not checked.
Compounds:
- oxidized [azurin] (MNXM1090233; rheaG:11034)
- (+)-pinoresinol (MNXM5999; chebi:40), C20H22O6, charge 0, SMILES COC1=C(O)C=CC([C@H]2OC[C@H]3[C@@H]2CO[C@@H]3C2=CC(OC)=C(O)C=C2)=C1
- H2O (WATER; mnx:WATER), H2O, charge 0, SMILES [H]O[H]
- reduced [azurin] (MNXM1090234; rheaG:11035)
- (+)-6-hydroxypinoresinol (MNXM1112445; chebi:155844), C20H22O7, charge 0, SMILES COC1=C(O)C=CC([C@H]2OC[C@H]3[C@@H]2CO[C@]3(O)C2=CC(OC)=C(O)C=C2)=C1
EC numbers: 1.17.9.2 ((+)-pinoresinol hydroxylase)

The same reaction in each source database:
- Rhea 65028: (+)-pinoresinol + 2 oxidized [azurin] + H2O = (+)-6-hydroxypinoresinol + 2 reduced [azurin] + 2 H(+)
